Organism: Mycobacterium tuberculosis (strain ATCC 25177 / H37Ra)

Member: Bifunctional protein GlmU, gene glmU (MRA_1026), UniProt A5U161, EC 2.7.7.23, 2.3.1.157
  alpha-D-glucosamine 1-phosphate + acetyl-CoA = N-acetyl-alpha-D-glucosamine 1-phosphate + CoA + H(+) [RHEA:13725]
  N-acetyl-alpha-D-glucosamine 1-phosphate + UTP + H(+) = UDP-N-acetyl-alpha-D-glucosamine + diphosphate [RHEA:13509]
  Cofactors: Mg(2+)
  Location: Cytoplasm
  Function: Catalyzes the last two sequential reactions in the de novo biosynthetic pathway for UDP-N-acetylglucosamine (UDP-GlcNAc). The C-terminal domain catalyzes the transfer of acetyl group from acetyl coenzyme A to glucosamine-1-phosphate (GlcN-1-P) to produce N-acetylglucosamine-1-phosphate (GlcNAc-1-P), which is converted into UDP-GlcNAc by the transfer of uridine 5-monophosphate (from uridine 5-triphosphate), a reaction catalyzed by the N-terminal domain.
  Evidence for the pathway: by sequence model

Pathway: LPS lipid A biosynthesis (bacterial outer membrane biogenesis) in Mycobacterium tuberculosis (strain ATCC 25177 / H37Ra).
